YAP Signaling in Regulation of Programmed Cell Death and Drug Resistance in Cancer
Role of YAP Signaling in Regulation of Programmed Cell Death and Drug Resistance in Cancer. Wei Zhou, et al. Int J Biol Sci. 2024;20(1):15-28. PMC10750275, F1

Hippo-YAP pathway signaling and function. YAP signaling is negatively regulated through a cascade of phosphorylation events mediated by MST1/2 and LATS1/2, which leads to phosphorylation of YAP and subsequent proteasomal degradation or retention in the cytoplasm. Alternatively, YAP can be inactivated by binding to angiomotin, PTPN14 and zonula occludens. Signaling events triggered by GPCR and Rho can activate YAP by inducing its nuclear translocation. YAP target genes are involved in aspects of organ development, regeneration, and malignant transformation.

Candidate Homo sapiens genes, from OCR of the figure and alias matching: RHO, NF2, MST1, SAV1, PTPN14, LATS1, LATS2
